Relations of Homo sapiens BCO2 in Comparative Toxicogenomics Database, through Pathway Commons

BCO2 is affected by 2,3,7,8-tetrachlorodibenzodioxine [PMID 20106945]; 4,4'-sulfonyldiphenol [PMID 31601247]; Arsenic [PMID 25304211]; BKM120 [PMID 36139627]; N(alpha)-methyl-L-tryptophan [PMID 31054353]; acrylamide [PMID 32763439]; aflatoxin B1 [PMID 22100608]; all-trans-retinoic acid [PMID 23724009]; atrazine [PMID 22378314]; cisplatin [PMID 27392435]; copper(II) sulfate [PMID 19549813]; cyclosporin A [PMID 20106945, 27989131]; methylmercury chloride [PMID 23179753]; propanal [PMID 26079696]; sodium arsenite [PMID 34032870]; sotorasib [PMID 36139627]; succimer [PMID 26378955]; sunitinib [PMID 31533062]; trametinib [PMID 36139627]; tris(2-butoxyethyl) phosphate [PMID 29024780]; valproic acid [PMID 29154799].